MNXR200586: reaction in the MetaNetX namespace

Reaction: a [SufE sulfur-carrier protein]-L-cysteine + a [SufS L-cysteine desulfurase]-S-sulfanyl-L-cysteine = a [SufE sulfur-carrier protein]-S-sulfanyl-L-cysteine + a [SufS]-L-cysteine
Mass and charge balanced.
EC numbers: 2.8.1

The same reaction in each source database:
- MetaCyc RXN0-7437: a [SufS L-cysteine desulfurase]-S-sulfanyl-L-cysteine + a [SufE sulfur-carrier protein]-L-cysteine => a [SufS]-L-cysteine + a [SufE sulfur-carrier protein]-S-sulfanyl-L-cysteine
